EC 3.5.2.6: beta-lactamase (BRENDA) (part 20 of 44)
Reaction: A beta-lactam + H2O = a substituted beta-amino acid

KM (continued):
- 0.01 mM for cephalexin; Citrobacter freundii [Tajima 1980]
- 0.01 mM for cephalothin (D66M mutant, pH 7.4, room temperature); Escherichia coli [Leonard 2008]
- 0.01 mM for cephalotin (pH 7.0, 30°C); Klebsiella pneumoniae [Lee 2011]
- 0.01 mM for meropenem (pH 7.5, 37°C); Pseudomonas aeruginosa [Santella 2011]
- 0.01 mM for nitrocefin (mutant enzyme W154H, 25°C, pH 7, in presence of 1.1 mM sodium bicarbonate); plasmid pGEM-T-easy [Baurin 2009]
- 0.01 mM for nitrocefin (wild-type, 25°C, pH 7, in presence of 50 mM sodium bicarbonate); plasmid pGEM-T-easy [Baurin 2009]
- 0.01 mM for piperacillin (30°C, pH 7.0); Burkholderia cenocepacia [Poirel 2009]
- 0.011 mM for benzylpenicillin (in 50 mM phosphate buffer (pH 7.0), at 30°C); Escherichia coli [Ishii 2007]
- 0.011 mM for cefalotin (pH 7.2, 25°C, recombinant enzyme); Escherichia coli [Makena 2015]
- 0.011 mM for cefoxitin (pH 7.5, 30°C); Pseudomonas aeruginosa [Borgianni 2011]
- 0.011 mM for cefuroxime (pH 7.0, 25°C); Pseudomonas aeruginosa [Lassaux 2011]
- 0.011 mM for cephaloridine (beta-lactamase A); Staphylococcus aureus [Zygmunt 1992]
- 0.011 mM for cephalothin (D66N mutant, pH 7.4, room temperature); Escherichia coli [Leonard 2008]
- 0.011 mM for Imipenem (37°C, pH 7.0); Acinetobacter baumannii [Brown 2005]
- 0.011 mM for meropenem (pH 7.0, 30°C); Klebsiella pneumoniae [Docquier 2009]
- 0.011 mM for nitrocefin; Escherichia coli [Lin 1998]
- 0.011 mM for nitrocefin (enzyme 2, BRO-2); Moraxella catarrhalis [Eliasson 1992]
- 0.011 mM for nitrocefin (pH 7.2, 25°C, recombinant enzyme); Klebsiella pneumoniae [Makena 2015]
- 0.011 mM for piperacillin (in 0.01 M phosphate buffer (pH 7.0), at 25°C); Kluyvera ascorbata [Rodriguez 2007]
- 0.0114 mM for cefotaxime; Pseudomonas aeruginosa [Marchiaro 2007]
- 0.0115 mM for cephaloridine (beta-lactamase C); Staphylococcus aureus [Zygmunt 1992]
- 0.01176 mM for ceftriaxone (pH 8.0, 30°C, recombinant wild-type enzyme); Mycolicibacterium smegmatis [Bansal 2017]
- 0.012 mM for ampicillin (D66M mutant, pH 7.4, room temperature); Escherichia coli [Leonard 2008]
- 0.012 mM for benzylpenicillin (at 30°C in 100 mM sodium phosphate (pH 7)); Alkalihalobacillus clausii [Girlich 2007]
- 0.012 mM for cefalothin (30°C, pH 7.0); Shewanella livingstonensis [Poirel 2005b]
- 0.012 mM for cefoxitin (pH 7.5, 37°C); Pseudomonas aeruginosa [Santella 2011]
- 0.012 mM for Imipenem; Enterobacter cloacae [Gacar 2005]
- 0.012 mM for meropenem; Citrobacter freundii [Sekiguchi 2008]
- 0.012 mM for nitrocefin; Stenotrophomonas maltophilia [Crowder 1998]
- 0.012 mM for nitrocefin (25°C, pH 7.0); Pseudomonas aeruginosa [Castanheira 2004]
- 0.012 mM for piperacillin (pH 7.4, 22°C, T237A mutant enzyme); plasmid pBC [Papp-Wallace 2010]
- 0.0122 mM for cephapirin (beta-lactamase D); Staphylococcus aureus [Zygmunt 1992]
- 0.0125 mM for Imipenem; Pseudomonas putida [Koh 2008]
- 0.01256 mM for piperacillin (pH 8.0, 30°C, recombinant wild-type enzyme); Mycolicibacterium smegmatis [Bansal 2017]
- 0.013 mM for (6R,7S)-3-[(3-carboxy-4-nitro-phenyl)sulfanylmethyl]-8-oxo-7-[(2-thiophen-2-ylacetyl)amino]-5-thia-1-azabicyclo-[4.2.0]-oct-2-ene-2-carboxylic acid (D66A mutant, pH 7.4, room temperature); Escherichia coli [Leonard 2008]
- 0.013 mM for benzylpenicillin (in 30 mM sodium cacodylate buffer (pH 6.5) plus 0.05 mM ZnSO4); Chryseobacterium indologenes [Perilli 2006]
- 0.013 mM for cefaclor (wild-type enzyme, pH 7.0, 25°C); Stenotrophomonas maltophilia [Garrity 2004]
- 0.013 mM for cefalotin (pH 7.2, 25°C, recombinant enzyme); Escherichia coli [Makena 2015]
- 0.013 mM for cefotaxime; Citrobacter freundii [Sekiguchi 2008]
- 0.013 mM for ceftazidime (beta-lactamases CTX-M-25); Escherichia coli [Munday 2004]
- 0.013 mM for faropenem (pH 7.0, 30°C); Klebsiella pneumoniae [Docquier 2009]
- 0.013 mM for Imipenem (lactamase CoCo-L1, 25°C, pH 7.0); Escherichia coli [Hu 2009a]
- 0.013 mM for Imipenem (pH 7.0, 30°C); Klebsiella pneumoniae [Docquier 2009]
- 0.013 mM for nitrocefin (mutant enzyme W154H, 25°C, pH 7, in presence of 50 mM sodium bicarbonate); plasmid pGEM-T-easy [Baurin 2009]
- 0.013 mM for piperacillin; Pseudomonas putida [Koh 2008]
- 0.0132 mM for nitrocefin (mutant enzyme K232N); Burkholderia pseudomallei [Keith 2005]
- 0.014 mM for (6R,7R)-3-[(acetyloxy)methyl]-8-oxo-7-[(thiophen-2-ylacetyl)amino]-5-thia-1-azabicyclo[4.2.0]oct-2-ene-2-carboxylate (pH and temperature not specified in the publication); Escherichia coli [Ganta 2009]
- 0.014 mM for cefotaxime (wild type OXA-1, pH 7.4, room temperature); Escherichia coli [Leonard 2008]
- 0.014 mM for cephalexin (30°C, pH 7.0, plasmid-encoded, pBC3e, beta-lactamase CMY-1); Escherichia coli [Bauvois 2005]
- 0.014 mM for cephalothin (pH 7.4, 22°C, wild-type enzyme); plasmid pBC [Papp-Wallace 2010]
- 0.014 mM for cephalotin (pH 7.0, 25°C); Pseudomonas aeruginosa [Lassaux 2011]
- 0.014 mM for panipenem (pH 7.0, 30°C); Klebsiella pneumoniae [Docquier 2009]
- 0.014 mM for ticarcillin (pH and temperature not specified in the publication); Pseudomonas luteola [Doublet 2010]
- 0.01415 mM for cefalotin; Yersinia enterocolitica [de la Prieta 2006]
- 0.0148 mM for nitrocefin (37°C, pH 7.0); Shigella sonnei [Nagano 2009]
- 0.015 mM for ampicillin; Pseudomonas aeruginosa [Samuelsen 2008b]
- 0.015 mM for ampicillin (in 0.01 M phosphate buffer (pH 7.0), at 25°C); Kluyvera ascorbata [Rodriguez 2007]
- 0.015 mM for cefalotin (pH 7.2, 25°C, recombinant enzyme); Escherichia coli [Makena 2015]
- 0.015 mM for cefotiam; Pseudomonas aeruginosa [Murata 1981]
- 0.015 mM for ceftazidime; Pseudomonas putida [Docquier 2003]
- 0.015 mM for ceftazidime (pH 7.5, 37°C); Pseudomonas aeruginosa [Santella 2011]
- 0.015 mM for cephalothin (at 30°C in 100 mM sodium phosphate (pH 7)); Alkalihalobacillus clausii [Girlich 2007]
- 0.015 mM for cephalothin (in 100 mM Tris-H2SO4, 300 mM K2SO4 (pH 7.0), at 30°C); Achromobacter xylosoxidans [Doi 2008]
- 0.015 mM for cephradine; Citrobacter freundii [Tajima 1980]
- 0.015 mM for meropenem (wild-type enzyme, pH 7.0, 25°C); Stenotrophomonas maltophilia [Garrity 2004]
- 0.015 mM for mezlocillin; Serratia fonticola [Peduzzi 1997]
- 0.015 mM for nitrocefin; Pseudomonas putida [Koh 2008]
- 0.015 mM for nitrocefin (30°C, pH 8.0); Stenotrophomonas maltophilia [Sanschagrin 2005]
- 0.015 mM for nitrocefin (H196A mutant, 30°C, pH 6.5); Aeromonas hydrophila [Bebrone 2008]
- 0.015 mM for nitrocefin (H263A mutant, 30°C, pH 6.5); Aeromonas hydrophila [Bebrone 2008]
- 0.015 mM for nitrocefin (pH 7.4, 22°C, T237A mutant enzyme); plasmid pBC [Papp-Wallace 2010]
- 0.015 mM for penicillin G (mutant enzyme S164R); Providencia stuartii [Caporale 2004]
- 0.015 mM for piperacillin (30°C, pH 7.0); Pseudomonas aeruginosa [Poirel 2005a]
- 0.015 mM for piperacillin (pH 7.4, 22°C, wild-type enzyme); plasmid pBC [Papp-Wallace 2010]
- 0.0153 mM for benzylpenicillin; Pseudomonas aeruginosa [Marchiaro 2007]
- 0.0154 mM for (6R,7R)-3-[(acetyloxy)methyl]-8-oxo-7-[(thiophen-2-ylacetyl)amino]-5-thia-1-azabicyclo[4.2.0]oct-2-ene-2-carboxylate (pH and temperature not specified in the publication); Enterobacter cloacae [Ganta 2009]
- 0.0154 mM for cephalothin (P99 beta-lactamase); Enterobacter cloacae [Kumar 2004]
- 0.0154 mM for cephalothin (pH 7.5, 25°C, strain P99); Enterobacter cloacae [Kumar 2004]
- 0.0155 mM for meropenem; Pseudomonas aeruginosa [Juan 2008]
- 0.0155 mM for meropenem (VIM-13); Pseudomonas aeruginosa [Juan 2008]
- 0.0157 mM for nitrocefin (beta-lactamase B); Staphylococcus aureus [Zygmunt 1992]
- 0.016 mM for benzylpenicillin (in 0.01 M phosphate buffer (pH 7.0), at 25°C); Kluyvera ascorbata [Rodriguez 2007]
- 0.016 mM for cefepime (TEM-149 wild-type, pH 7.0, 25°C); Klebsiella aerogenes [Perilli 2008]
- 0.016 mM for cefoxitin (pH 7.2, 25°C, recombinant enzyme); Escherichia coli [Makena 2015]
- 0.016 mM for cephalexin (30°C, pH 7.0, plasmid-encoded, pBC2e, beta-lactamase MIR-1); Escherichia coli [Bauvois 2005]
- 0.016 mM for cephalexin (30°C, pH 7.0, plasmid-encoded, pBC4e, beta-lactamase CMY-2); Escherichia coli [Bauvois 2005]
- 0.016 mM for cephalothin; Pseudomonas putida [Docquier 2003]
- 0.016 mM for meropenem (pH not specified in the publication, 30°C, recombinant enzyme); Pseudomonas otitidis [Borgianni 2015]
- 0.016 mM for nitrocefin; Aeromonas sobria [Walsh 1996]
- 0.0166 mM for 6-aminopenicillanic acid (both strains); Bacillus licheniformis [Thatcher 1975a]
- 0.017 mM for aztreonam (pH 7.0, 30°C); Klebsiella pneumoniae [Lee 2011]
- 0.017 mM for benzylpenicillin; Proteus penneri, Escherichia coli, Pseudomonas aeruginosa [Grace 1986, Lin 1998, Samuelsen 2008b]
- 0.017 mM for benzylpenicillin (mutant enzyme W154H, 25°C, pH 7, in presence of 1.1 mM sodium bicarbonate); plasmid pGEM-T-easy [Baurin 2009]
- 0.017 mM for carbenicillin; Escherichia coli [Lin 1998]
- 0.017 mM for carbenicillin (at 25°C in 100 mM sodium phosphate (pH 7.0)); Brachyspira pilosicoli [Meziane-Cherif 2008]
- 0.017 mM for carbenicillin (in 0.01 M phosphate buffer (pH 7.0), at 25°C); Kluyvera ascorbata [Rodriguez 2007]
- 0.017 mM for cephalexin (pH 7.0, 30°C); Aeromonas enteropelogenes [De Luca 2010]
- 0.017 mM for ertapenem (pH 7.2, 37°C, recombinant enzyme, in presence of NaCl); Aliivibrio salmonicida [Kristiansen 2015]
- 0.0172 mM for cefotaxime (P99 beta-lactamase); Enterobacter cloacae [Kumar 2004]
- 0.0172 mM for cefotaxime (pH 7.5, 25°C, strain P99); Enterobacter cloacae [Kumar 2004]
- 0.018 mM for cefazolin (beta-lactamase A); Staphylococcus aureus [Zygmunt 1992]
- 0.018 mM for cephaloridine (mutant enzyme P51L); Providencia stuartii [Caporale 2004]
- 0.018 mM for cephalothin (pH 7.4, 22°C, T237S mutant enzyme); plasmid pBC [Papp-Wallace 2010]
- 0.018 mM for nitrocefin (H116C, not applicable Zn(2+) content); Stenotrophomonas maltophilia [Hu 2008c]
- 0.0185 mM for Imipenem; Pseudomonas aeruginosa [Juan 2008]
- 0.0185 mM for Imipenem (VIM-13); Pseudomonas aeruginosa [Juan 2008]
- 0.019 mM for ampicillin (100 microM nitrocefin as the reporter substrate, TEM-149 mutant T182M, pH 7.0, 25°C); Klebsiella aerogenes [Perilli 2008]
- 0.019 mM for benzylpenicillin (at 25°C in 100 mM sodium phosphate (pH 7.0)); Brachyspira pilosicoli [Meziane-Cherif 2008]
- 0.019 mM for cefotiam; Morganella morganii [Toda 1981]
- 0.019 mM for ceftazidime (TEM-149 wild-type, pH 7.0, 25°C); Klebsiella aerogenes [Perilli 2008]
- 0.019 mM for ceftazidime (pH 7.2, 25°C, recombinant enzyme); Escherichia coli [Makena 2015]
- 0.019 mM for cefuroxime (in 0.01 M phosphate buffer (pH 7.0), at 25°C); Kluyvera ascorbata [Rodriguez 2007]
- 0.019 mM for Imipenem (pH 7.4, 22°C, wild-type enzyme); plasmid pBC [Papp-Wallace 2010]
- 0.019 mM for penicillin G (in 100 mM MES (pH 6.4)); Mycobacterium tuberculosis [Hugonnet 2007]
- 0.0194 mM for cephaloridine (beta-lactamase B); Staphylococcus aureus [Zygmunt 1992]
- 0.0195 mM for ampicillin (37°C, pH 7.0); Shigella sonnei [Nagano 2009]
- 0.02 mM for amoxicillin (pH and temperature not specified in the publication); Pseudomonas luteola [Doublet 2010]
- 0.02 mM for ampicillin (25°C, pH 7.0); Pseudomonas aeruginosa [Castanheira 2004]
- 0.02 mM for ampicillin (VIM-13); Pseudomonas aeruginosa [Juan 2008]
- 0.02 mM for benzyl [[(2S)-2-hydroxy-4-phenylbutanoyl]oxy]carbamate (pH not specified in the publication, temperature not specified in the publication); Enterobacter cloacae [Pelto 2010]
- 0.02 mM for benzylpenicillin (30°C, pH 7.0); Pseudomonas aeruginosa [Poirel 2005a]
- 0.02 mM for benzylpenicillin (wild-type, 25°C, pH 7, in presence of 50 mM sodium bicarbonate); plasmid pGEM-T-easy [Baurin 2009]
- 0.02 mM for cefuroxime; Serratia fonticola [Peduzzi 1997]
- 0.02 mM for cephalothin; Morganella morganii [Toda 1981]
- 0.02 mM for Imipenem (30°C, pH 7.0); Shewanella algae, Pseudomonas aeruginosa [Heritier 2004, Girlich 2004]
- 0.02 mM for Imipenem (pH 7.2, 25°C, recombinant enzyme); Escherichia coli [Makena 2015]
- 0.02 mM for nitrocefin (H116C with 0.85 equiv of Zn(2+)); Stenotrophomonas maltophilia [Hu 2008c]
- 0.02 mM for nitrocefin (TEM-149 wild-type, pH 7.0, 25°C); Klebsiella aerogenes [Perilli 2008]
- 0.02 mM for nitrocefin (lactamase CoCo-L1, 1.80 Co(2+)); Stenotrophomonas maltophilia [Hu 2008c]
- 0.02 mM for nitrocefin (wild-type enzyme); Providencia stuartii, Serratia marcescens [Caporale 2004, Yamaguchi 2005]
- 0.02 mM for Oxacillin (mutant enzyme W154A, 25°C, pH 7, in presence of 50 mM sodium bicarbonate); plasmid pGEM-T-easy [Baurin 2009]
- 0.02 mM for penicillin G (pH and temperature not specified in the publication, mutant enzyme N166A/N170G); plasmid pBG66 [Brown 2009]
- 0.02 mM for piperacillin (in 50 mM phosphate buffer (pH 7.0), at 30°C); Escherichia coli [Ishii 2007]
- 0.02 mM for ticarcillin (30°C, pH 7.0); Shewanella algae [Heritier 2004]
- 0.02013 mM for cefalotin; Yersinia enterocolitica [de la Prieta 2006]
- 0.0204 mM for nitrocefin (beta-lactamase C); Staphylococcus aureus [Zygmunt 1992]
- 0.021 mM for ampicillin (D66W mutant, pH 7.4, room temperature); Escherichia coli [Leonard 2008]
- 0.021 mM for ampicillin (wild type, pH 7.4, room temperature); Escherichia coli [Leonard 2008]
- 0.021 mM for cefotaxime; Klebsiella pneumoniae [Mendonca 2008]
- 0.021 mM for cefotaxime (His6-tagged wild type OXA-1, pH 7.4, room temperature); Escherichia coli [Leonard 2008]
- 0.021 mM for cefotaxime (pH 7.5, 37°C); Pseudomonas aeruginosa [Santella 2011]
- 0.021 mM for cefpirome (37°C, pH 7.0); Escherichia coli [Doi 2004]
- 0.021 mM for cephalothin (pH and temperature not specified in the publication); Pseudomonas luteola [Doublet 2010]
- 0.021 mM for Imipenem (pH 7.4, 22°C, T237S mutant enzyme); plasmid pBC [Papp-Wallace 2010]
- 0.021 mM for nitrocefin (pH 7.4, 22°C, wild-type enzyme SHV-1); synthetic construct [Drawz 2009]
- 0.021 mM for piperacillin (at 30°C in 100 mM sodium phosphate (pH 7)); Alkalihalobacillus clausii [Girlich 2007]
- 0.0213 mM for piperacillin (wild-type enzyme); Burkholderia pseudomallei [Keith 2005]
- 0.02174 mM for carbenicillin (pH 8.0, 30°C, recombinant wild-type enzyme); Mycolicibacterium smegmatis [Bansal 2017]
- 0.022 mM for amoxicillin (at 30°C in 100 mM sodium phosphate (pH 7)); Alkalihalobacillus clausii [Girlich 2007]
- 0.022 mM for amoxicillin (in 100 mM MES (pH 6.4)); Mycobacterium tuberculosis [Hugonnet 2007]
- 0.022 mM for cefotaxime; Pseudomonas putida, Pseudomonas aeruginosa [Docquier 2003, Samuelsen 2008b]
- 0.022 mM for cefotaxime (pH 7.0, 30°C); Klebsiella pneumoniae [Lee 2011]
- 0.022 mM for cephalothin (25°C, pH 7.0); Pseudomonas aeruginosa [Castanheira 2004]
- 0.022 mM for clavulanic acid; Stenotrophomonas maltophilia [Crowder 1998]
- 0.022 mM for nitrocefin (30°C, pH 7.0, plasmid-encoded, pBC1e, beta-lactamase ACT-1); Escherichia coli [Bauvois 2005]
- 0.022 mM for nitrocefin (pH 7.0, 25°C); Pseudomonas aeruginosa [Lassaux 2011]
- 0.022 mM for penicillin G (30°C, pH 7.0); Escherichia coli [Wang 2008]
- 0.0221 mM for piperacillin (mutant enzyme D170N); Burkholderia pseudomallei [Keith 2005]
- 0.0226 mM for nitrocefin (pH 7.5, 25°C); Escherichia coli [Perumal 2008]
- 0.0227 mM for meropenem; Pseudomonas aeruginosa [Marchiaro 2007]
- 0.023 mM for ampicillin; Pseudomonas putida [Koh 2008]
- 0.023 mM for ampicillin (D66N mutant, pH 7.4, room temperature); Escherichia coli [Leonard 2008]
- 0.023 mM for ampicillin (pH not specified in the publication, 30°C, recombinant enzyme); Pseudomonas otitidis [Borgianni 2015]
- 0.023 mM for benzylpenicillin; Serratia fonticola [Peduzzi 1997]
- 0.023 mM for cefoperazone; Pseudomonas aeruginosa [Murata 1981]
- 0.023 mM for cefoxitin; Pseudomonas putida [Koh 2008]
- 0.023 mM for cefoxitin (pH 7.2, 25°C, recombinant enzyme); Escherichia coli [Makena 2015]
- 0.023 mM for cefuroxime; Klebsiella pneumoniae [Mendonca 2008]
- 0.023 mM for CENTA (at 30°C); Fusobacterium nucleatum [Voha 2006]
- 0.023 mM for cephalothin (pH 7.0, 22°C, mutant enzyme G240H); plasmid pQE32Chl17 [De Wals 2009]
- 0.023 mM for Imipenem; Escherichia coli [Alba 2005]
- 0.023 mM for Imipenem (lactamase ZnCo-L1, 25°C, pH 7.0); Escherichia coli [Hu 2009a]
- 0.023 mM for nitrocefin (at 30°C in 50mM sodium phosphate buffer (pH 7.0)); Enterobacter cloacae [Michaux 2008]
- 0.023 mM for piperacillin; Serratia fonticola [Peduzzi 1997]
- 0.024 mM for ampicillin (37°C, pH 7.0); Acinetobacter baumannii [Brown 2005]
- 0.024 mM for ampicillin (beta-lactamases CTX-M-26); Klebsiella pneumoniae [Munday 2004]
- 0.024 mM for ampicillin (pH and temperature not specified in the publication, mutant enzyme N166A/N170G); plasmid pBG66 [Brown 2009]
- 0.024 mM for cefotaxime (D66N mutant, pH 7.4, room temperature); Escherichia coli [Leonard 2008]
- 0.024 mM for cefoxitin; Elizabethkingia meningoseptica [Rossolini 1998]
- 0.024 mM for cefuroxime (pH and temperature not specified in the publication); Pseudomonas luteola [Doublet 2010]
- 0.025 mM for benzylpenicillin (30°C, pH 7.0); Shewanella algae, Burkholderia cenocepacia [Heritier 2004, Poirel 2009]
- 0.025 mM for cefazolin (in 30 mM sodium cacodylate buffer (pH 6.5) plus 0.05 mM ZnSO4); Chryseobacterium indologenes [Perilli 2006]
- 0.025 mM for cefcapene (in 50 mM phosphate buffer (pH 7.0), at 30°C); Escherichia coli [Ishii 2007]
- 0.025 mM for cephalothin (mutant enzyme W154F, 25°C, pH 7, in presence of 50 mM sodium bicarbonate); plasmid pGEM-T-easy [Baurin 2009]
- 0.025 mM for meropenem (25°C, pH 7.0); Pseudomonas aeruginosa [Castanheira 2004]
- 0.025 mM for nitrocefin (30°C, pH 7.0); Morganella morganii subsp. morganii [Power 2006]
- 0.025 mM for nitrocefin (TEM-149 mutant T182M, pH 7.0, 25°C); Klebsiella aerogenes [Perilli 2008]
- 0.025 mM for nitrocefin (in 50 mM phosphate buffer (pH 7.0), at 30°C); Escherichia coli [Ishii 2007]
- 0.025 mM for nitrocefin (wild-type, 25°C, pH 7, in presence of 1.1 mM sodium bicarbonate); plasmid pGEM-T-easy [Baurin 2009]
- 0.026 mM for benzylpenicillin; Morganella morganii [Toda 1981]
- 0.026 mM for benzylpenicillin (pH 7.0, 30°C); Escherichia coli [Lejeune 2008]
- 0.026 mM for cefepime; Pseudomonas putida [Docquier 2003]
- 0.026 mM for cefepime (pH 7.0, 30°C); Klebsiella pneumoniae [Lee 2011]
- 0.026 mM for ceftazidime (TEM-149 mutant T182M, pH 7.0, 25°C); Klebsiella aerogenes [Perilli 2008]
- 0.026 mM for meropenem (at 25°C in 50 mM sodium phosphate (pH 7.0)); Serratia fonticola [Fonseca 2007]
- 0.026 mM for Methicillin (enzyme 2, BRO-2); Moraxella catarrhalis [Eliasson 1992]

References:
[Grace 1986] Grace, M.E.; Gregory, F.M.; Hung, P.P.; Fu, K.P. Purification and properties of a beta-lactamase from Proteus penneri (1986), J. Antibiot., 7, 938-942.
[Toda 1981] Toda, M.; Inoue, M.; Mitsuhashi, S. Properties of cephalosporinase from Proteus morganii (1981), J. Antibiot., 11, 1469-1475.
[Murata 1981] Murata, T.; Minami, S.; Yasuda, K.; Iyobe, S.; Inoue, M.; Mitsuhashi, S. Purification and properties of cephalosporinase from Pseudomonas aeruginosa (1981), J. Antibiot., 9, 1164-1170.
[Tajima 1980] Tajima, M.; Takenouchi, Y.; Sugawara, S.; Inoue, M.; Mitsuhashi, S. Purification and properties of chromosomally mediated beta-lactamase from Citrobacter freundii GN7391 (1980), J. Gen. Microbiol., 121, 449-456.
[Thatcher 1975a] Thatcher, D.R. beta-Lactamase (Bacillus licheniformis) (1975), Methods Enzymol., 43, 652-664.
[Lin 1998] Lin, S.; Thomas, M.; Shlaes, D.M.; Rudin, S.D.; Knox, J.R.; Anderson, V.; Bonomo, R.A. Kinetic analysis of an inhibitor-resistant variant of the OHIO-1 beta-lactamase, an SHV-family class A enzyme (1998), Biochem. J., 333, 395-400.
[Rossolini 1998] Rossolini, G.M.; Franceschini, N.; Riccio, M.L.; Mercuri, P.S.; Perilli, M.; Galleni, M.; Frere, J.M.; Amicosante,G. Characterisation and sequence of the Chryseobacterium (flavobacterium) meningosepticum carbapenemase: a new molecular class B beta-lactamase showing a broad substrate profile (1998), Biochem. J., 332, 145-152.
[Crowder 1998] Crowder, M.W.; Walsh, T.R.; Banovic, L.; Pettit, M.; Spencer, J. Overexpression, purification, and characterization of the cloned metallo-beta-lactamase L1 from Stenotrophomonas maltophilia (1998), Antimicrob. Agents Chemother., 42, 921-926.
[Peduzzi 1997] Peduzzi, J.; Farzaneh, S.; Reynaud, A.; Barthelemy, M.; Labia, R. Characterization and amino acid sequence analysis of a new oxyimino cephalosporin-hydrolysing class A beta-lactamase from Serratia fonticolc CUV (1997), Biochim. Biophys. Acta, 1341, 58-70.
[Walsh 1996] Walsh, T.R.; Gamblin, S.; Emery, D.; McGowan, A.P.; Bennett, P.M. Enzyme kinetics and biochemical analysis of ImiS, the metallo-beta-lactamase from Aeromonas sobria 163a (1996), J. Antimicrob. Chemother., 37, 423-431.
[Eliasson 1992] Eliasson, I.; Kamme, C.; Vang, M.; Waley, S.G. Characterization of cell-bound papain-soluble beta-lactamases in BRO-1 and BRO-2 producing strains of Moraxella (Branhamella) catarrhalis and Moraxella nonliquefaciens (1992), Eur. J. Clin. Microbiol. Infect. Dis., 11, 313-321.
[Zygmunt 1992] Zygmunt, D.J.; Stratton, C.W.; Kernodle, D.S. Characterization of four beta-lactamases produced by Straphylococcus aureus (1992), Antimicrob. Agents Chemother., 36, 440-445.
[Kumar 2004] Kumar, S.; Adediran, S.A.; Nukaga, M.; Pratt, R.F. Kinetics of turnover of cefotaxime by the Enterobacter cloacae P99 and GCl beta-lactamases: two free enzyme forms of the P99 beta-lactamase detected by a combination of pre- and post-steady state kinetics (2004), Biochemistry, 43, 2664-2672.
[Garrity 2004] Garrity, J.D.; Carenbauer, A.L.; Herron, L.R.; Crowder, M.W. Metal binding Asp-120 in metallo-beta-lactamase L1 from Stenotrophomonas maltophilia plays a crucial role in catalysis (2004), J. Biol. Chem., 279, 920-927.
[Heritier 2004] Heritier, C.; Poirel, L.; Nordmann, P. Genetic and biochemical characterization of a chromosome-encoded carbapenem-hydrolyzing ambler class D beta-lactamase from Shewanella algae (2004), Antimicrob. Agents Chemother., 48, 1670-1675.
[Girlich 2004] Girlich, D.; Naas, T.; Nordmann, P. Biochemical characterization of the naturally occurring oxacillinase OXA-50 of Pseudomonas aeruginosa (2004), Antimicrob. Agents Chemother., 48, 2043-2048.
[Doi 2004] Doi, Y.; Wachino, J.; Ishiguro, M.; Kurokawa, H.; Yamane, K.; Shibata, N.; Shibayama, K.; Yokoyama, K.; Kato, H.; Yagi, T.; Arakawa, Y. Inhibitor-sensitive AmpC beta-lactamase variant produced by an Escherichia coli clinical isolate resistant to oxyiminocephalosporins and cephamycins (2004), Antimicrob. Agents Chemother., 48, 2652-2658.
[Caporale 2004] Caporale, B.; Franceschini, N.; Perilli, M.; Segatore, B.; Rossolini, G.M.; Amicosante, G. Biochemical characterization of laboratory mutants of extended-spectrum beta-lactamase TEM-60 (2004), Antimicrob. Agents Chemother., 48, 3579-3582.
[Castanheira 2004] Castanheira, M.; Toleman, M.A.; Jones, R.N.; Schmidt, F.J.; Walsh, T.R. Molecular characterization of a beta-lactamase gene, blaGIM-1, encoding a new subclass of metallo-beta-lactamase (2004), Antimicrob. Agents Chemother., 48, 4654-4661.
[Munday 2004] Munday, C.J.; Boyd, D.A.; Brenwald, N.; Miller, M.; Andrews, J.M.; Wise, R.; Mulvey, M.R.; Hawkey, P.M. Molecular and kinetic comparison of the novel extended-spectrum beta-lactamases CTX-M-25 and CTX-M-26 (2004), Antimicrob. Agents Chemother., 48, 4829-4834.
[Keith 2005] Keith, K.E.; Oyston, P.C.; Crossett, B.; Fairweather, N.F.; Titball, R.W.; Walsh, T.R.; Brown, K.A. Functional characterization of OXA-57, a class D beta-lactamase from Burkholderia pseudomallei (2005), Antimicrob. Agents Chemother., 49, 1639-1641.
[Poirel 2005a] Poirel, L.; Brinas, L.; Verlinde, A.; Ide, L.; Nordmann, P. BEL-1, a novel clavulanic acid-inhibited extended-spectrum beta-lactamase, and the class 1 integron In120 in Pseudomonas aeruginosa (2005), Antimicrob. Agents Chemother., 49, 3743-3748.
[Bauvois 2005] Bauvois, C.; Ibuka, A.S.; Celso, A.; Alba, J.; Ishii, Y.; Frere, J.M.; Galleni, M. Kinetic properties of four plasmid-mediated AmpC beta-lactamases (2005), Antimicrob. Agents Chemother., 49, 4240-4246.
[Gacar 2005] Gacar, G.G.; Midilli, K.; Kolayli, F.; Ergen, K.; Gundes, S.; Hosoglu, S.; Karadenizli, A.; Vahaboglu, H. Genetic and enzymatic properties of metallo-beta-lactamase VIM-5 from a clinical isolate of Enterobacter cloacae (2005), Antimicrob. Agents Chemother., 49, 4400-4403.
[Alba 2005] Alba, J.; Ishii, Y.; Thomson, K.; Moland, E.S.; Yamaguchi, K. Kinetics study of KPC-3, a plasmid-encoded class A carbapenem-hydrolyzing beta-lactamase (2005), Antimicrob. Agents Chemother., 49, 4760-4762.
[Voha 2006] Voha, C.; Docquier, J.D.; Rossolini, G.M.; Fosse, T. Genetic and biochemical characterization of FUS-1 (OXA-85), a narrow-spectrum class D beta-lactamase from Fusobacterium nucleatum subsp. polymorphum (2006), Antimicrob. Agents Chemother., 50, 2673-2679.
[Power 2006] Power, P.; Galleni, M.; Ayala, J.A.; Gutkind, G. Biochemical and molecular characterization of three new variants of AmpC beta-lactamases from Morganella morganii (2006), Antimicrob. Agents Chemother., 50, 962-967.
[Brown 2005] Brown, S.; Young, H.K.; Amyes, S.G. Characterisation of OXA-51, a novel class D carbapenemase found in genetically unrelated clinical strains of Acinetobacter baumannii from Argentina (2005), Clin. Microbiol. Infect., 11, 15-23.
[Sanschagrin 2005] Sanschagrin, F.; Levesque, R.C. A specific peptide inhibitor of the class B metallo-beta-lactamase L-1 from Stenotrophomonas maltophilia identified using phage display (2005), J. Antimicrob. Chemother., 55, 252-255.
[Poirel 2005b] Poirel, L.; Heritier, C.; Nordmann, P. Genetic and biochemical characterization of the chromosome-encoded class B beta-lactamases from Shewanella livingstonensis (SLB-1) and Shewanella frigidimarina (SFB-1) (2005), J. Antimicrob. Chemother., 55, 680-685.
[de la Prieta 2006] de la Prieta, M.C.; Francia, M.V.; Seoane, A.; Lobo, J.M. Characterization of defective beta-lactamase genes in Yersinia enterocolitica (2006), J. Antimicrob. Chemother., 58, 661-664.
[Yamaguchi 2005] Yamaguchi, Y.; Kuroki, T.; Yasuzawa, H.; Higashi, T.; Jin, W.; Kawanami, A.; Yamagata, Y.; Arakawa, Y.; Goto, M.; Kurosaki, H. Probing the role of Asp-120(81) of metallo-beta-lactamase (IMP-1) by site-directed mutagenesis, kinetic studies, and X-ray crystallography (2005), J. Biol. Chem., 280, 20824-20832.
[Docquier 2003] Docquier, J.D.; Riccio, M.L.; Mugnaioli, C.; Luzzaro, F.; Endimiani, A.; Toniolo, A.; Amicosante, G.; Rossolini, G.M. IMP-12, a new plasmid-encoded metallo-beta-lactamase from a Pseudomonas putida clinical isolate. (2003), Antimicrob. Agents Chemother., 47, 1522-1528.
[Perilli 2006] Perilli, M.; Caporale, B.; Celenza, G.; Pellegrini, C.; Docquier, J.D.; Mezzatesta, M.; Rossolini, G.M.; Stefani, S.; Amicosante, G. Identification and characterization of a new metallo-beta-lactamase, IND-5, from a clinical isolate of Chryseobacterium indologenes (2006), Antimicrob. Agents Chemother., 51, 2988-2990.
[Girlich 2007] Girlich, D. ; Leclercq, R. ; Naas, T.; Nordmanni, P. Molecular and biochemical characterization of the chromosome-encoded class A beta-lactamase BCL-1 from Bacillus clausii (2007), Antimicrob. Agents Chemother., 51, 4009-4014.
[Fonseca 2007] Fonseca, F.; Sarmento, A.C.; Henriques, I.; Samyn, B.; van Beeumen, J.; Domingues,P.; Domingues, M.R.; Saavedra, M.J.; and Correia, A. Biochemical characterization of SFC-1, a class A carbapenem-hydrolyzing beta-lactamase (2007), Antimicrob. Agents Chemother., 51, 4512-4514.
[Meziane-Cherif 2008] Meziane-Cherif, D.; Lambert, T.; Dupechez, M.; Courvalin, P.; Galimand, M. Genetic and biochemical characterization of OXA-63, a new class D beta lactamase from Brachyspira pilosicoli BM4442 (2008), Antimicrob. Agents Chemother., 52, 1264-1268.
[Doi 2008] Doi, Y.; Poirel, L.; Paterson, D.L.; Nordmann, P. Characterization of a naturally occurring class D beta-lactamase from Achromobacter xylosoxidans (2008), Antimicrob. Agents Chemother., 52, 1952-1956.
[Marchiaro 2007] Marchiaro, P.; Tomatis, P.E.; Mussi, M.A.; Pasteran, F.; Viale, A.M; Limansky, A.S.; Vila, A.J. Biochemical characterization of metallo-beta-lactamase VIM-11 from a Pseudomonas aeruginosa clinical strain (2007), Antimicrob. Agents Chemother., 52, 2250-2252.
[Hugonnet 2007] Hugonnet, J.E.; Blanchard, J.S. Irreversible inhibition of the Mycobacterium tuberculosis beta-lactamase by clavulanate (2007), Biochemistry, 46, 11998-12004.
[Michaux 2008] Michaux, C.; Massant, J.; Kerff, F.; Frere, J.M.; Docquier, J.D.; Vandenberghe, I.; Samyn, B.; Pierrard, A.; Feller, G.; Charlier, P.; Van Beeumen, J.; Wouters, J. Crystal structure of a cold-adapted class C beta-lactamase (2008), FEBS J., 275, 1687-1697.
[Ishii 2007] Ishii, Y.; Galleni, M.; Ma, L.; Frere, J.-M.; Yamaguchi, K. Biochemical characterisation of the CTX-M-14 beta-lactamase (2007), Int. J. Antimicrob. Agents, 29, 159-164.
[Rodriguez 2007] Rodriguez, M.M.; Power, P.; Bauvois, C.; Di Conza, J.; Ayala, J.A.; Galleni, M.; Gutkind, G. Characterisation of KLUA-9, a beta-lactamase from extended-spectrum cephalosporin-susceptible Kluyvera ascorbata, and genetic organisation of blaKLUA-9 (2007), Int. J. Antimicrob. Agents, 29, 332-337.
[Juan 2008] Juan, C.; Beceiro, A.; Gutiérrez, O.; Albertí, S.; Garau, M.; Pérez, J.L.; Bou, G.; Oliver, A. Characterization of the new metallo-beta-lactamase VIM-13 and its integron-borne gene from a Pseudomonas aeruginosa clinical isolate in Spain (2008), Antimicrob. Agents Chemother., 52, 3589-3596.
[Koh 2008] Koh, T.H.; Yamaguchi, K.; Ishii, Y. Characterisation of the metallo-beta-lactamase VIM-6 and its genetic support (2008), Int. J. Antimicrob. Agents, 32, 446-449.
[Mendonca 2008] Mendonca, N.; Manageiro, V.; Bonnet, R.; Canica, M. Biochemical characterization of SHV-55, an extended-spectrum class a beta -lactamase from Klebsiella pneumoniae (2008), Antimicrob. Agents Chemother., 52, 1897-1898.
[Samuelsen 2008b] Samuelsen, O.; Castanheira, M.; Walsh, T.R.; Spencer, J. Kinetic characterization of VIM-7, a divergent member of the VIM metallo-beta -lactamase family (2008), Antimicrob. Agents Chemother., 52, 2905-2908.
[Sekiguchi 2008] Sekiguchi, J.; Morita, K.; Kitao, T.; Watanabe, N.; Okazaki, M.; Miyoshi-Akiyama, T.; Kanamori, M.; Kirikae, T. KHM-1, a novel plasmid-mediated metallo-beta -lactamase from a Citrobacter freundii clinical isolate (2008), Antimicrob. Agents Chemother., 52, 4194-4197.
[Perilli 2008] Perilli, M.; Celenza, G.; De Santis, F.; Pellegrini, C.; Forcella, C.; Rossolini, G.M.; Stefani, S.; Amicosante, G. E240V substitution increases catalytic efficiency toward ceftazidime in a new natural TEM-type extended-spectrum beta -lactamase, TEM-149, from Enterobacter aerogenes and Serratia marcescens clinical isolates (2008), Antimicrob. Agents Chemother., 52, 915-919.
[Nagano 2009] Nagano, Y.; Nagano, N.; Wachino, J.; Ishikawa, K.; Arakawa, Y. Novel chimeric beta -lactamase CTX-M-64, a hybrid of CTX-M-15-like and CTX-M-14 beta -lactamases, found in a Shigella sonnei strain resistant to various oxyimino-cephalosporins, including ceftazidime (2009), Antimicrob. Agents Chemother., 53, 69-74.
[Poirel 2009] Poirel, L.; Rodriguez-Martinez, J.; Plesiat, P.; Nordmann, P. Naturally occurring class A beta -lactamases from the Burkholderia cepacia complex (2009), Antimicrob. Agents Chemother., 53, 876-882.
[Leonard 2008] Leonard, D.A.; Hujer, A.M.; Smith, B.A.; Schneider, K.D.; Bethel, C.R.; Hujer, K.M.; Bonomo, R.A. The role of OXA-1 beta -lactamase Asp66 in the stabilization of the active-site carbamate group and in substrate turnover (2008), Biochem. J., 410, 455-462.
[Bebrone 2008] Bebrone, C.; Anne, C.; Kerff, F.; Garau, G.; De Vriendt, K.; Lantin, R.; Devreese, B.; Van Beeumen, J.; Dideberg, O.; Frere, J.; Galleni, M. Mutational analysis of the zinc- and substrate-binding sites in the CphA metallo-beta -lactamase from Aeromonas hydrophila (2008), Biochem. J., 414, 151-159.
[Lejeune 2008] Lejeune, A.; Pain, R.H.; Charlier, P.; Frere, J.; Matagne, A. TEM-1 beta -lactamase folds in a nonhierarchical manner with transient non-native interactions involving the C-terminal region (2008), Biochemistry, 47, 1186-1193.
[Hu 2009a] Hu, Z.; Spadafora, L.J.; Hajdin, C.E.; Bennett, B.; Crowder, M.W. Structure and mechanism of copper- and nickel-substituted analogues of metallo-beta -lactamase L1 (2009), Biochemistry, 48, 2981-2989.
[Perumal 2008] Perumal, S.K.; Adediran, S.A.; Pratt, R.F. beta -Ketophosphonates as beta -lactamase inhibitors: Intramolecular cooperativity between the hydrophobic subsites of a class D beta -lactamase (2008), Bioorg. Med. Chem., 16, 6987-6994.
[Wang 2008] Wang, Q.; Cheng, J.; Chen, Y.; Ye, Y.; Li, J.; Zhang, X. Characterization of a novel AmpC-type plasmid-mediated beta -lactamase from an Escherichia coli strain isolated in China (2008), Curr. Microbiol., 57, 558-563.
[Hu 2008c] Hu, Z.; Periyannan, G.; Bennett, B.; Crowder, M.W. Role of the Zn1 and Zn2 sites in Metallo-beta -lactamase L1 (2008), J. Am. Chem. Soc., 130, 14207-14216.
[De Luca 2010] De Luca, F.; Giraud-Morin, C.; Rossolini, G.M.; Docquier, J.D.; Fosse, T. Genetic and biochemical characterization of TRU-1, the endogenous class C beta-lactamase from Aeromonas enteropelogenes (2010), Antimicrob. Agents Chemother., 54, 1547-1554.
[Papp-Wallace 2010] Papp-Wallace, K.M.; Taracila, M.; Hornick, J.M.; Hujer, A.M.; Hujer, K.M.; Distler, A.M.; Endimiani, A.; Bonomo, R.A. Substrate selectivity and a novel role in inhibitor discrimination by residue 237 in the KPC-2 beta-lactamase (2010), Antimicrob. Agents Chemother., 54, 2867-2877.
[Doublet 2010] Doublet, B.; Robin, F.; Casin, I.; Fabre, L.; Le Fleche, A.; Bonnet, R.; Weill, F.X. Molecular and biochemical characterization of the natural chromosome-encoded class A beta-lactamase from Pseudomonas luteola (2010), Antimicrob. Agents Chemother., 54, 45-51.
[Baurin 2009] Baurin, S.; Vercheval, L.; Bouillenne, F.; Falzone, C.; Brans, A.; Jacquamet, L.; Ferrer, J.L.; Sauvage, E.; Dehareng, D.; Frere, J.M.; Charlier, P.; Galleni, M.; Kerff, F. Critical role of tryptophan 154 for the activity and stability of class D beta-lactamases (2009), Biochemistry, 48, 11252-11263.
[Drawz 2009] Drawz, S.M.; Bethel, C.R.; Hujer, K.M.; Hurless, K.N.; Distler, A.M.; Caselli, E.; Prati, F.; Bonomo, R.A. The role of a second-shell residue in modifying substrate and inhibitor interactions in the SHV beta-lactamase: a study of ambler position Asn276 (2009), Biochemistry, 48, 4557-4566.
[Ganta 2009] Ganta, S.R.; Perumal, S.; Pagadala, S.R.; Samuelsen, O.; Spencer, J.; Pratt, R.F.; Buynak, J.D. Approaches to the simultaneous inactivation of metallo- and serine-beta-lactamases (2009), Bioorg. Med. Chem. Lett., 19, 1618-1622.
[Docquier 2009] Docquier, J.D.; Calderone, V.; De Luca, F.; Benvenuti, M.; Giuliani, F.; Bellucci, L.; Tafi, A.; Nordmann, P.; Botta, M.; Rossolini, G.M.; Mangani, S. Crystal structure of the OXA-48 beta-lactamase reveals mechanistic diversity among class D carbapenemases (2009), Chem. Biol., 16, 540-547.
[Brown 2009] Brown, N.G.; Shanker, S.; Prasad, B.V.; Palzkill, T. Structural and biochemical evidence that a TEM-1 beta-lactamase N170G active site mutant acts via substrate-assisted catalysis (2009), J. Biol. Chem., 284, 33703-33712.
[De Wals 2009] De Wals, P.Y.; Doucet, N.; Pelletier, J.N. High tolerance to simultaneous active-site mutations in TEM-1 beta-lactamase: Distinct mutational paths provide more generalized beta-lactam recognition (2009), Protein Sci., 18, 147-160.
[Lassaux 2011] Lassaux, P.; Traore, D.A.; Loisel, E.; Favier, A.; Docquier, J.D.; Sohier, J.S.; Laurent, C.; Bebrone, C.; Frere, J.M.; Ferrer, J.L.; Galleni, M. Biochemical and structural characterization of the subclass B1 metallo-beta-lactamase VIM-4 (2011), Antimicrob. Agents Chemother., 55, 1248-1255.
[Borgianni 2011] Borgianni, L.; Prandi, S.; Salden, L.; Santella, G.; Hanson, N.D.; Rossolini, G.M.; Docquier, J.D. Genetic context and biochemical characterization of the IMP-18 metallo-beta-lactamase identified in a Pseudomonas aeruginosa isolate from the United States (2011), Antimicrob. Agents Chemother., 55, 140-145.
[Santella 2011] Santella, G.; Docquier, J.D.; Gutkind, G.; Rossolini, G.M.; Radice, M. Purification and biochemical characterization of IMP-13 metallo-beta-lactamase (2011), Antimicrob. Agents Chemother., 55, 399-401.
[Lee 2011] Lee, K.; Yum, J.H.; Yong, D.; Jeong, S.H.; Rossolini, G.M.; Docquier, J.D.; Chong, Y. Biochemical characterization of the TEM-107 extended-spectrum beta-lactamase in a Klebsiella pneumoniae isolate from South Korea (2011), Antimicrob. Agents Chemother., 55, 5930-5932.
[Pelto 2010] Pelto, R.B.; Pratt, R.F. Serendipitous discovery of alpha-hydroxyalkyl esters as beta-lactamase substrates (2010), Biochemistry, 49, 10496-10506.
[Borgianni 2015] Borgianni, L.; De Luca, F.; Thaller, M.C.; Chong, Y.; Rossolini, G.M.; Docquier, J.D. Biochemical characterization of the POM-1 metallo-beta-lactamase from Pseudomonas otitidis (2015), Antimicrob. Agents Chemother., 59, 1755-1758.
[Makena 2015] Makena, A.; Brem, J.; Pfeffer, I.; Geffen, R.E.; Wilkins, S.E.; Tarhonskaya, H.; Flashman, E.; Phee, L.M.; Wareham, D.W.; Schofield, C.J. Biochemical characterization of New Delhi metallo-beta-lactamase variants reveals differences in protein stability (2015), J. Antimicrob. Chemother., 70, 463-469.
[Kristiansen 2015] Kristiansen, A.; Grgic, M.; Altermark, B.; Leiros, I. Properties and distribution of a metallo-beta-lactamase (ALI-1) from the fish pathogen Aliivibrio salmonicida LFI1238 (2015), J. Antimicrob. Chemother., 70, 766-772.
[Bansal 2017] Bansal, A.; Kar, D.; Pandey, S.D.; Matcha, A.; Kumar, N.G.; Nathan, S.; Ghosh, A.S. A tyrosine residue along with a glutamic acid of the omega-like loop governs the beta-lactamase activity of MSMEG_4455 in Mycobacterium smegmatis (2017), Protein J., 36, 220-227 .